Thiocoraline
KEGG compound C15727

[Properties]
- Formula: C48H56N10O12S6
- Exact mass: 1156.2403
- Mol weight: 1157.42
- Sequence: 0 3HQA  1 D-Cys  2 Gly  3 Cys  4 Cys  (Dimer)
- Type: NRP
- Organism: Micormonospora sp. ML1
- Gene: 0 TioJ [UP:Q333V6] TioO [UP:Q333V1]; 1-2 TioR [UP:Q333U8]; 3-4 TioS [UP:Q333U7]

[Comment]
- 3 Cys is modified by N-methyl. (i.e. N-Methyl-L-cysteine)
- 4 Cys is modified by N,S-dimethyl. (i.e. N,S-Dimethyl-L-cysteine)

[Cross-references]
- CAS: 173046-02-1
- PubChem: 47205053
- ChEBI: 69052
- KNApSAcK: C00016361
- NIKKAJI: J869.523G
